2-dehydro-3-deoxy-D-gluconate degradation in Saccharolobus solfataricus (Sulfolobus solfataricus)

Class: Carbohydrate acid metabolism

Sub-pathway: D-glyceraldehyde 3-phosphate and pyruvate from 2-dehydro-3-deoxy-D-gluconate
Step 2 of 2: 2-dehydro-3-deoxy-phosphogluconate/2-dehydro-3-deoxy-6-phosphogalactonate aldolase, UniProt O54288, EC 4.1.2.55
  2-dehydro-3-deoxy-6-phospho-D-gluconate = D-glyceraldehyde 3-phosphate + pyruvate [RHEA:17089] PMID:10527934, PMID:12824170
  2-dehydro-3-deoxy-6-phospho-D-galactonate = D-glyceraldehyde 3-phosphate + pyruvate [RHEA:24464] PMID:10527934, PMID:12824170
